Relations of Homo sapiens TRDN in Comparative Toxicogenomics Database, through Pathway Commons

TRDN is affected by Aflatoxin B2 alpha [PMID 30157460]; Resveratrol [PMID 23557933]; S-(1,2-dichlorovinyl)-L-cysteine [PMID 35811015]; aflatoxin B1 [PMID 27153756, 30157460]; benzo[a]pyrene [PMID 27901495]; benzo[e]pyrene [PMID 30157460]; doxorubicin [PMID 29803840]; lipopolysaccharide [PMID 35811015]; methapyrilene [PMID 30157460]; methylarsonous acid [PMID 24625837]; perfluorohexanesulfonic acid [PMID 25812627]; perfluorooctanoic acid [PMID 25812627]; sunitinib [PMID 31533062]; triclosan [PMID 30510588].